Organism: Neisseria meningitidis serogroup C / serotype 2a (strain ATCC 700532 / DSM 15464 / FAM18)

Member: tRNA-cytidine(32) 2-sulfurtransferase, gene ttcA (NMC1192), UniProt A1KU93, EC 2.8.1.-
  cytidine(32) in tRNA + S-sulfanyl-L-cysteinyl-[cysteine desulfurase] + AH2 + ATP => 2-thiocytidine(32) in tRNA + L-cysteinyl-[cysteine desulfurase] + A + AMP + diphosphate + H(+) [RHEA:57048]
  Cofactors: Mg(2+), [4Fe-4S] cluster
  Location: Cytoplasm
  Function: Catalyzes the ATP-dependent 2-thiolation of cytidine in position 32 of tRNA, to form 2-thiocytidine (s(2)C32). The sulfur atoms are provided by the cysteine/cysteine desulfurase (IscS) system.
  Evidence for the pathway: by sequence model

Pathway: tRNA modification in Neisseria meningitidis serogroup C / serotype 2a (strain ATCC 700532 / DSM 15464 / FAM18).
